Text mining of the figure suggests these Homo sapiens genes: C4B, PRKCG, PLXDC2, C1QC, RGS14, HTR1A, SORBS1, INPP5D, ITGB2, C1QA, SLC11A1, ID2, ITGB5, ITGAX, FXYD7, C3AR1, CXCL13, LAPTM5, PLEK, JUN, TYROBP, GFAP, CYBA, PTPRC, CNP, NCKAP1L, IRF8, TLR2, POU3F1, TREM2, CD52, DLL1, CD300C, CD68, NRARP, CX3CR1, HMOX1, B2M, MSN, CTSS, CD83, PDLIM2, ARF3, STAT3, CCL3, EPHA5, ARL2BP, CTSE, USF1, CTSZ, CTSD, HLA-B, SREBF1, KCND2, LGMN, ABCA1, CTSA, CTSB, TM7SF2, OSMR, ASS1, LIN7B, TPP1, GNS

Caption: Most of the genes with age-dependent gene expression changes in rTg4510 mice compared to controls fall into an interconnected network of genes related to microglial function. TYROBP forms a major hub of this network. Colors indicate levels of gene expression changes in rTg4510 mice at 6.1 months of age compared to tTA controls, with red indicating upregulation and green indicating downregulation. The network was generated in Ingenuity Pathway Analysis and additional interactions were added using STRING (Search Tool for the Retrieval of Interacting Genes/Proteins) .
Paper: Tau Overexpression Impacts a Neuroinflammation Gene Expression Network Perturbed in Alzheimer’s Disease. Paul D. Wes, et al. PLoS One. 2014;9(8):e106050. PMC4143352, F7
Pathway figure: Tau Overexpression Impacts a Neuroinflammation Gene Expression Network Perturbed in Alzheimer’s Disease
